Organism: Bos taurus
Type: enzyme
EC: 3.1.3.9
General function: Involved in glucose-6-phosphatase activity
Specific function: Hydrolyzes glucose-6-phosphate to glucose in the endoplasmic reticulum. May form with the glucose-6-phosphate transporter (SLC37A4/G6PT) a ubiquitously expressed complex responsible for glucose production through glycogenolysis and gluconeogenesis. Probably required for normal neutrophil function (By similarity).

Associated metabolites:
Glucose 6-phosphate; Phosphate

Pathways:
Carbohydrate biosynthesis; Gluconeogenesis (SMP0087223)

Protein: Glucose-6-phosphatase 3 (gene G6PC3, UniProt Q148G2, BMDBP00173)